Cholesterol biosynthesis
Organism: Mus musculus. WikiPathways WP103.
This pathway was inferred from Homo sapiens pathway WP197(r21093)] with a 88% conversion rate.
Classified as: cholesterol biosynthetic pathway

Cholesterol is a waxy steroid metabolite found in the cell membranes and transported in the blood plasma of all animals. It is an essential structural component of mammalian cell membranes, where it is required to establish proper membrane permeability and fluidity. In addition, cholesterol is an important component for the manufacture of bile acids, steroid hormones, and several fat-soluble vitamins. Cholesterol is the principal sterol synthesized by animals, but small quantities are synthesized in other eukaryotes, such as plants and fungi. It is almost completely absent among prokaryotes, which include bacteria.

Source: Wikipedia

Interactions (the order is not curated; it follows the arrows of the diagram):
1. Fatty Acid Degradation -> Acetyl-CoA
2. Acetyl-CoA -> HMG-CoA (stimulated by Hmgcs1)
3. HMG-CoA -> Mevalonic acid (stimulated by Hmgcr)
4. Mevalonic acid -> Mevalonic acid-5P (stimulated by Mvk)
5. Mevalonic acid-5P -> Mevalonic acid 5-pyrophosphate (stimulated by Pmvk)
6. Mevalonic acid 5-pyrophosphate -> isopentenyl pyrophosphate (stimulated by Mvd)
7. isopentenyl pyrophosphate -> farnesyl pyrophosphate (stimulated by Fdps)
8. farnesyl pyrophosphate -> Squalene (stimulated by Fdft1)
9. Squalene -> (S)-2,3-Epoxysqualene (stimulated by Sqle)
10. (S)-2,3-Epoxysqualene -> Lanosterin (stimulated by Lss)
11. Lanosterin -> Lathosterol (stimulated by (Nsdhl, Sc4mol (Msmo1), Cyp51); dashed line)
12. Lathosterol -> 7-Dehydrocholesterol (stimulated by Sc5d)
13. 7-Dehydrocholesterol -> Cholesterol (stimulated by Dhcr7)
14. Dimethylallylpyrophosphate <-> isopentenyl pyrophosphate (stimulated by Idi1)
15. Dimethylallylpyrophosphate -> Geranyl-PP (stimulated by Fdps)
16. Geranyl-PP -> farnesyl pyrophosphate (stimulated by Fdps)

Genes and proteins (15): Nsdhl, Fdps, Hmgcs1, Msmo1, Sqle, Idi1, Mvd, Cyp51, Hmgcr, Dhcr7, Pmvk, Sc5d, Fdft1, Lss, Mvk

Metabolites: (S)-2,3-Epoxysqualene, Mevalonic acid, farnesyl pyrophosphate, Lathosterol, Lanosterin, Mevalonic acid 5-pyrophosphate, 7-Dehydrocholesterol, isopentenyl pyrophosphate, HMG-CoA, Geranyl-PP, Cholesterol, Mevalonic acid-5P, Squalene, Acetyl-CoA, Dimethylallylpyrophosphate

Notes on components:
- Nsdhl: NAD(P) dependent steroid dehydrogenase-like
References:
- Noshiro M et al. (1997) Structural and evolutionary studies on sterol 14-demethylase P450 (CYP51), the most conserved P450 monooxygenase: I. Structural analyses of the gene and multiple sizes of mRNA. J Biochem. PMID 9498553
- Bard M et al. (1996) Cloning and characterization of ERG25, the Saccharomyces cerevisiae gene encoding C-4 sterol methyl oxidase. Proc Natl Acad Sci U S A. PMID 8552601
- Li L et al. (1996) Characterization of yeast methyl sterol oxidase (ERG25) and identification of a human homologue. J Biol Chem. PMID 8663358
- Liu XY et al. (1999) The gene mutated in bare patches and striated mice encodes a novel 3beta-hydroxysteroid dehydrogenase. Nat Genet. PMID 10369263
- Gaylor JL (2002) Membrane-bound enzymes of cholesterol synthesis from lanosterol. Biochem Biophys Res Commun. PMID 11969204
- Sagami H et al. (1993) Geranylgeranyl diphosphate synthase catalyzing the single condensation between isopentenyl diphosphate and farnesyl diphosphate. J Biochem. PMID 8407863
- Ohashi M et al. (2003) Localization of mammalian NAD(P)H steroid dehydrogenase-like protein on lipid droplets. J Biol Chem. PMID 12837764